ZC3H3: pathway-derived functional interactions
Reactome functional interaction network. Organism: Homo sapiens.

ZC3H3 is functionally linked, without direction, to [same complex, shared input] C1D, DIS3, EXOSC1, EXOSC10, EXOSC2, EXOSC3, EXOSC4, EXOSC5, EXOSC6, EXOSC7, EXOSC8, EXOSC9, MPHOSPH6, MTREX, NCBP1, NCBP2, PABPN1, PAPOLG, RBM26, RBM27, SRRT, YTHDC1, YTHDC2, ZFC3H1.